Reaction: UDP-L-arabinose (MNXM738669) [side 1] = UDP-L-arabinose (MNXM738669) [side 2]
Mass and charge balanced. Transport between compartments.

The same reaction in each source database:
- BiGG: UDP-L-arabinose [Golgi] = UDP-L-arabinose [cytosol]

Names: UDP-arabinose transport (Golgi)

Source identifiers: BiGG UDPARAtg
MetaNetX MNXR143422
